Reaction: acetyl-CoA + diphosphate + AMP = acetate + ATP + CoA
Mass and charge balanced.
Compounds:
- acetyl-CoA (MNXM1104266; chebi:57288), C23H34N7O17P3S, charge -4, SMILES CC(=O)SCCNC(=O)CCNC(=O)[C@H](O)C(C)(C)COP(=O)([O-])OP(=O)([O-])OC[C@H]1O[C@@H](N2C=NC3=C2N=CN=C3N)[C@H](O)[C@@H]1OP(=O)([O-])[O-]
- diphosphate (MNXM11; chebi:33019), HO7P2, charge -3, SMILES [H]OP(=O)([O-])OP(=O)([O-])[O-]
- AMP (MNXM728294; chebi:456215), C10H12N5O7P, charge -2, SMILES NC1=NC=NC2=C1N=CN2[C@@H]1O[C@H](COP(=O)([O-])[O-])[C@@H](O)[C@H]1O
- acetate (MNXM26; chebi:30089), C2H3O2, charge -1, SMILES CC(=O)[O-]
- ATP (MNXM3; chebi:30616), C10H12N5O13P3, charge -4, SMILES NC1=NC=NC2=C1N=CN2[C@@H]1O[C@H](COP(=O)([O-])OP(=O)([O-])OP(=O)([O-])[O-])[C@@H](O)[C@H]1O
- CoA (MNXM727276; chebi:57287), C21H32N7O16P3S, charge -4, SMILES CC(C)(COP(=O)([O-])OP(=O)([O-])OC[C@H]1O[C@@H](N2C=NC3=C2N=CN=C3N)[C@H](O)[C@@H]1OP(=O)([O-])[O-])[C@@H](O)C(=O)NCCC(=O)NCCS

The same reaction in each source database:
- BiGG: Acetyl-CoA + AMP C10H12N5O7P + Diphosphate = Acetate + ATP C10H12N5O13P3 + Coenzyme A
- BiGG: Acetyl-CoA + AMP C10H12N5O7P + Diphosphate = Acetate + ATP C10H12N5O13P3 + Coenzyme A + H+
- KEGG: ATP + Acetate + CoA <=> AMP + Diphosphate + Acetyl-CoA
- MetaCyc: coenzyme A + acetate + ATP <=> acetyl-CoA + diphosphate + AMP
- Rhea: acetate + ATP + CoA = acetyl-CoA + AMP + diphosphate
- SABIO-RK: ATP + Coenzyme A + Acetate = Diphosphate + AMP + Acetyl-CoA
- ModelSEED: ATP + CoA + Acetate = PPi + AMP + Acetyl-CoA + H+
- VMH: ATP + Coenzyme A + Acetate => Acetyl-CoA + AMP + Diphosphate
- VMH: Coenzyme A + ATP + Acetate => Acetyl-CoA + AMP + Diphosphate

Names: Acetyl-CoA synthetase; Acetyl-CoA Synthetase; Acetyl CoA synthetase; acetate:CoA ligase (AMP-forming); Acetate:CoA ligase (AMP-forming); Acetate thiokinase; Acetyl-CoA synthase; Acetyl-activating enzyme; Acyl-activating enzyme; R00235; acetate thiokinase; acetate--CoA ligase; acetate--coa ligase; acetate-CoA ligase; acetic thiokinase; acetyl CoA ligase; acetyl CoA synthase; acetyl activating enzyme; acetyl coenzyme A synthetase; acetyl-CoA synthetase; acetyl-CoA synthetase reversible; acetyl-CoAsynthetase; acetyl-coenzyme A synthase; acyl-activating enzyme; short chain fatty acyl-CoA synthetase; short-chain acyl-coenzyme A synthetase; ACETATE--COA-LIGASE-RXN.d; ACETATE--COA-LIGASE-RXN.m; ACSp; propionate--CoA ligase
EC numbers: 6.2.1.1 (acetate--CoA ligase); 6.2.1.17 (propionate--CoA ligase)
Source identifiers: BiGG ACS, BiGG ACS_1, BiGG ACS_h, BiGG ACSm, BiGG ACSp, KEGG R00235, MetaCyc ACETATE--COA-LIGASE-RXN, Rhea 23176, SABIO-RK 179, ModelSEED rxn00175, ModelSEED rxn27659, ModelSEED rxn27660, ModelSEED rxn30338, VMH ACS, VMH ACSm
MetaNetX MNXR190571
